Transfers of a phosphate group; Isomerization: reactions of human microbiome metabolites

Source: MiMeDB, the Microbial Metabolites Database

Reactions (main precursor => main product):
alpha-D-mannose 6-phosphate => D-Mannose 1-phosphate; enzyme: Phosphomannomutase; found in 1 microbe, among them Escherichia coli; source PathBank
alpha-D-mannose 6-phosphate => alpha-D-mannose 1-phosphate; enzyme: Phosphomannomutase; found in 1 microbe, among them Escherichia coli; source PathBank
Mannose 6-phosphate => D-Mannose 1-phosphate; enzyme: Phosphomannomutase; found in 1 microbe; source PathBank